Regulated entity: GLMN
Type: protein
Organism: Homo sapiens
Identifier: Q92990
Protein name: Glomulin

Curated causal relations that act on it:
- MET (Hepatocyte growth factor receptor) down-regulates GLMN by relocalization.
  Evidence (PMID 11571281; Homo sapiens): Significantly, nonphosphorylated hgf receptor prevents fap68 from stimulating p70s6k. fap68 binding to met requires the last 30 amino acids of the c-terminal tail, which are unique to the hgf receptor.